Relations of Homo sapiens LINC00353 in Comparative Toxicogenomics Database, through Pathway Commons

LINC00353 is affected by rotenone [PMID 29955902].